Category: Transcription elongation factor A like family
Organism: Homo sapiens
Source: HGNC, mainclass

Members (9):
TCEAL1, TCEAL2, TCEAL3, TCEAL4, TCEAL5, TCEAL6, TCEAL7, TCEAL8, TCEAL9